NCF4
Organism: Homo sapiens

Complexes listed under this subunit:
NCF4 x2 [PDB; PDB:2dyb, PDB:1w6x]